SEC63 (SGD:S000005780)
GO-CAM causal activity model. Organism: Saccharomyces cerevisiae S288C.

Annotated activities:
- SEC63 acts in cytosol to endoplasmic reticulum transport [mutant phenotype: PMID 15671059]
- SEC63 acts in post-translational protein targeting to endoplasmic reticulum membrane [mutant phenotype: PMID 15671059]
- SEC63 acts in post-translational protein targeting to membrane, translocation [direct assay: PMID 7758110]
- SEC63 acts in SRP-dependent cotranslational protein targeting to membrane [mutant phenotype: PMID 11226176]
- SEC63 has transmembrane protein transporter activity [mutant phenotype: PMID 15671059]
- SEC63 has transmembrane protein transporter activity; input MF(ALPHA)1 [direct assay: PMID 9252322]
Other statements:
- SEC63 (located in endoplasmic reticulum) [high throughput direct assay: PMID 14562095]
- SEC63 (located in mitochondrion) [high throughput direct assay: PMID 16823961]
- SEC63 (part of Sec62/Sec63 complex) [physical interaction: PMID 2000150]